# Ras-related protein Rab-34
KEGG ortholog K07921
Symbol: RAB34

## Diseases
* Oral-facial-digital syndrome (H00454)

## Functional classification
* KEGG Orthology (KO) > Brite Hierarchies > Protein families: signaling and cellular processes > GTP-binding proteins
* GTP-binding proteins > Small (monomeric) G-proteins > Rab Family > Rab34/36

## Genes in model organisms
* Homo sapiens (human): RAB34
* Mus musculus (house mouse): Rab34
* Drosophila melanogaster (fruit fly): RabX5
* Rattus norvegicus (rat): Rab34
* Danio rerio (zebrafish): rab34b, rab34a

## References
* Seto S et al. Rab GTPases regulating phagosome maturation are differentially recruited to mycobacterial phagosomes. Traffic 12:407-20 (2011) doi:10.1111/j.1600-0854.2011.01165.x
